Mechanisms for stalled replication fork stabilization: new targets for synthetic lethality strategies in cancer treatments
Mechanisms for stalled replication fork stabilization: new targets for synthetic lethality strategies in cancer treatments. Hongwei Liao, et al. EMBO Rep. 2018 Sep;19(9):e46263. PMC6123652, F3

Regression of stalled replication forks is mediated by RAD51 and other DNA translocases including SMARCAL1, ZRANB3 and HLTF. PARP1 serves to maintain stalled forks in a regressed state by countering RECQ1 helicase. After fork reversal, MRE11 nuclease is recruited to forks in a way dependent on PARP1, RAD52 and PTIP‐MLL3/4 and CHD4. MUS81 recruitment depends on EZH2. Other nucleases are also recruited, but the mechanisms are less characterized. These nucleases tend to degrade the fork, which is prevented by different pathways that mainly act through protecting the RAD51 nucleoprotein filaments. Some negative regulators of RAD51 nucleoprotein filaments such as RADX also affect fork stability. When the protective pathways are absent, stalled forks are extensively degraded, leading to genome instability. In some cases, resected forks are cleaved by MUS81 to induce BIR, but how this pathway contributes to cell viability remains a question.

Candidate Homo sapiens genes, from OCR of the figure and alias matching: MRE11, DNA2, EXO1, RAD51, PARP1, SMARCAL1, ZRANB3, HLTF, MUS81, CHD4, RAD52, RADX, FBH1, RECQL5, ATRX, FANCD2, BRCA2, BRCA1, RAD51C, XRCC2, WRN, POLD3, FANCB, XRCC3
